Reaction: UDP = phosphate
Not balanced or not checked.
Compounds:
- UDP (MNXM1102128; chebi:58223), C9H11N2O12P2, charge -3, SMILES O=C1C=CN([C@@H]2O[C@H](COP(=O)([O-])OP(=O)([O-])[O-])[C@@H](O)[C@H]2O)C(=O)N1
- phosphate (MNXM9; chebi:43474), HO4P, charge -2, SMILES [H]OP(=O)([O-])[O-]

The same reaction in each source database:
- ModelSEED: Phosphate = UDP

Names: polyribonucleotide:phosphate uridylyltransferase; Polyribonucleotide:orthophosphate nucleotidyltransferase; R00438; polyribonucleotide nucleotidyltransferase
EC numbers: 2.7.7.8 (polyribonucleotide nucleotidyltransferase)
Source identifiers: ModelSEED rxn05843
MetaNetX MNXR135054
